Coenzyme A biosynthesis in Psychrobacter cryohalolentis (strain ATCC BAA-1226 / DSM 17306 / VKM B-2378 / K5)

Class: Cofactor biosynthesis

Sub-pathway: CoA from (R)-pantothenate
Step 1 of 5: Type III pantothenate kinase, gene coaX (Pcryo_0345), UniProt Q1QDX4, EC 2.7.1.33
  (R)-pantothenate + ATP = (R)-4'-phosphopantothenate + ADP + H(+) [RHEA:16373]
  Cofactors: NH4(+), K(+)
  Location: Cytoplasm
  Evidence for the pathway: by sequence model
Step 5 of 5: Dephospho-CoA kinase, gene coaE (Pcryo_0066), UniProt Q1QEQ3, EC 2.7.1.24
  3'-dephospho-CoA + ATP = ADP + CoA + H(+) [RHEA:18245]
  Location: Cytoplasm
  Evidence for the pathway: by sequence model
